MNXR172761: prostaglandin-I synthase

Reaction: PGIS + minoxidil = Enzyme-ligand complex
Not balanced or not checked.
Compounds:
- PGIS (MNXM1100146; sabiorkM:30974)
- minoxidil (MNXM739809; chebi:6942), C9H15N5O, charge 0, SMILES NC1=NC(N2CCCCC2)=CC(N)=[N+]1[O-]
- Enzyme-ligand complex (MNXM162296; sabiorkM:29030)
EC numbers: 5.3.99.4 (prostaglandin-I synthase)

The same reaction in each source database:
- SABIO-RK 14959: Minoxidil + PGIS = Enzyme-ligand complex
